kaempferol 3-O-galactosyltransferase
Rhea reaction RHEA:15709

Enzyme classification: EC 2.4.1.234, kaempferol 3-O-galactosyltransferase
Equation: kaempferol + UDP-alpha-D-galactose = kaempferol 3-O-beta-D-galactoside + UDP + H(+)
Participants:
- kaempferol [kaempferol oxoanion]: CHEBI:58573; formula C15H9O6, charge -1; SMILES O=c1c([O-])c(-c2ccc(O)cc2)oc2cc(O)cc(O)c12
- UDP-alpha-D-galactose [UDP-α-D-galactose(2−)]: CHEBI:66914; formula C15H22N2O17P2, charge -2; SMILES O=c1ccn([C@@H]2O[C@H](COP(=O)([O-])OP(=O)([O-])O[C@H]3O[C@H](CO)[C@H](O)[C@H](O)[C@H]3O)[C@@H](O)[C@H]2O)c(=O)[nH]1
- kaempferol 3-O-beta-D-galactoside [kaempferol 3-O-β-D-galactoside(1−)]: CHEBI:76104; formula C21H19O11, charge -1; SMILES O=c1c(O[C@@H]2O[C@H](CO)[C@H](O)[C@H](O)[C@H]2O)c(-c2ccc(O)cc2)oc2cc([O-])cc(O)c12
- UDP [UDP(3−)]: CHEBI:58223; formula C9H11N2O12P2, charge -3; SMILES O=c1ccn([C@@H]2O[C@H](COP(=O)([O-])OP(=O)([O-])[O-])[C@@H](O)[C@H]2O)c(=O)[nH]1
- H(+) [hydron]: CHEBI:15378; formula H, charge 1; SMILES [H+]
Reaction SMILES (left to right): O=C1C([O-])=C(C2=CC=C(O)C=C2)OC2=C1C(O)=CC(O)=C2.O=C1C=CN([C@@H]2O[C@H](COP(=O)([O-])OP(=O)([O-])O[C@H]3O[C@H](CO)[C@H](O)[C@H](O)[C@H]3O)[C@@H](O)[C@H]2O)C(=O)N1>>O=C1C2=C(O)C=C([O-])C=C2O/C(C2=CC=C(O)C=C2)=C\1O[C@@H]1O[C@H](CO)[C@H](O)[C@H](O)[C@H]1O.O=C1C=CN([C@@H]2O[C@H](COP(=O)([O-])OP(=O)([O-])[O-])[C@@H](O)[C@H]2O)C(=O)N1.[H+]
Status: approved, chemically balanced.
Gene Ontology function: GO:0033834 kaempferol 3-O-galactosyltransferase activity
Cross-references: MetaCyc 2.4.1.234-RXN; KEGG R06808
Comment: Published in: "Partial purification and some properties of flavonol 3-O-glycosyltransferases from seedlings of Vigna mungo, with special reference to the formation of kaempferol 3-O-galactoside and 3-O-glucoside" Ishikura, N.; Mato, M.; Plant Cell Physiol. 34, 329-335 (1993)

Enzymes curated in Swiss-Prot (1 proteins, 1 organisms):
- Petunia hybrida (Petunia): Kaempferol 3-O-beta-D-galactosyltransferase (Q9SBQ8)

Literature: PMID:10567367
